TRNA-queuosine biosynthesis in Streptococcus pyogenes serotype M6 (strain ATCC BAA-946 / MGAS10394)

Class: tRNA modification

Member: S-adenosylmethionine:tRNA ribosyltransferase-isomerase, gene queA (M6_Spy1115), UniProt Q5XBG3, EC 2.4.99.17
  7-aminomethyl-7-carbaguanosine(34) in tRNA + S-adenosyl-L-methionine = epoxyqueuosine(34) in tRNA + adenine + L-methionine + 2 H(+) [RHEA:32155]
  Location: Cytoplasm
  Evidence for the pathway: by sequence model
Member: Queuine tRNA-ribosyltransferase, gene tgt (M6_Spy0210), UniProt Q5XE18, EC 2.4.2.29
  7-aminomethyl-7-carbaguanine + guanosine(34) in tRNA = 7-aminomethyl-7-carbaguanosine(34) in tRNA + guanine [RHEA:24104]
  Cofactors: Zn(2+)
  Evidence for the pathway: by sequence model
